Nrf2 activation pathway
Oxyradical Stress, Endocannabinoids, and Atherosclerosis. Anberitha T. Matthews, et al. Toxics. 2015 Dec;3(4):481-498. PMC4686160, F2

Nrf2 activation pathway. Nrf2 is a member of the bZIP family of transcription factors. It is localized in the cytoplasm under basal conditions where it forms a complex with Keap1 and Cullin 3 until activated. Under basal conditions, Nrf2 is ubiquitinated and degraded by proteosomes. During electrophilic stress induced by either oxLDL or 4-HNE, the cysteine residues in Keap1 are covalently modified leading to the subsequent ubiquitination of Keap1 and its degradation. As Nrf2 builds up in the cytoplasm, it starts to translocate into the nucleus forming a heterodimer with a Maf protein. The transcription factor complex associates with antioxidant response elements upstream of antioxidant and phase II detoxication genes to initiate transcription. Similarly, under basal conditions NFκB forms a complex with its negative regulator IκB in the cytoplasm. During oxidative and inflammatory stress, IκB is phosphorylated by the kinase IKK and subsequently degraded via the ubiquitin-proteosome pathway. This allows NFκB to translocate into the nucleus, resulting in increased expression of genes that encode pro-inflammatory cytokines.

Candidate Homo sapiens genes, from OCR of the figure and alias matching: GABPA, NFE2L2, ERVK-8, ERVK-10, ERVK-9, ERVK-21, ERVK-18, ERVK-25, ERVK-24, ERVK-19, KEAP1, CD40, ARHGEF7, ASCC1, H3P40, RELA, SYT1, GORASP1, WNK1, MAF, MAFA, MAFB, MAFF, MAFG, MAFK
